FKBP10 (FK506 binding protein 10, 65 kDa)
Signalling relations curated in SPIKE. Organism: Homo sapiens.

- Interacts with: H2AX (IP) [PMID 20000738]